MNXR152324: N-acetyl-D-mannosamine N-acetylmannosaminohydrolase

Reaction: UDP-N-acetyl-alpha-D-mannosamine + H2O = UDP + N-acetyl-D-mannosamine + H(+)
Mass and charge balanced.
Compounds:
- UDP-N-acetyl-alpha-D-mannosamine (MNXM1101258; chebi:68623), C17H25N3O17P2, charge -2, SMILES CC(=O)N[C@@H]1[C@@H](OP(=O)([O-])OP(=O)([O-])OC[C@H]2O[C@@H](N3C=CC(=O)NC3=O)[C@H](O)[C@@H]2O)O[C@H](CO)[C@@H](O)[C@@H]1O
- H2O (WATER; mnx:WATER), H2O, charge 0, SMILES [H]O[H]
- UDP (MNXM1102128; chebi:58223), C9H11N2O12P2, charge -3, SMILES O=C1C=CN([C@@H]2O[C@H](COP(=O)([O-])OP(=O)([O-])[O-])[C@@H](O)[C@H]2O)C(=O)N1
- N-acetyl-D-mannosamine (MNXM1105881; chebi:63153), C8H15NO6, charge 0, SMILES CC(=O)N[C@@H]1C(O)O[C@H](CO)[C@@H](O)[C@@H]1O
- H(+) (MNXM1; mnx:PROTON), H, charge 1, SMILES [H+]
EC numbers: 3.2.1.-; 5.1.3.14 (UDP-N-acetylglucosamine 2-epimerase (non-hydrolyzing))

The same reaction in each source database:
- KEGG R02707 (N-acetyl-D-mannosamine N-acetylmannosaminohydrolase): N-Acetyl-D-mannosamine + UDP <=> UDP-N-acetyl-D-mannosamine + H2O
- ModelSEED rxn01953 (N-acetyl-D-mannosamine N-acetylmannosaminohydrolase; R02707): UDP + N-Acetyl-D-mannosamine = H2O + UDP-N-acetyl-D-mannosamine
